Organism: Lawsonia intracellularis PHE/MN1-00
Source: RegPrecise 3
Regulator type: Transcription factor
Regulation mode: activator
Size: 3 genes in 1 operons
Method: comparative genomics reconstruction; positions are relative to the first gene's start codon

Regulated operons:
Operon LI1157-LI1158-LI1159
  Site: GCCAACCTTGTTGGC at -271 (score 5.4)
  LI1157: Type III secretion chaperone protein for YopD (SycD)
  LI1158: Type III secretion host injection protein (YopB)
  LI1159: hypothetical protein

Regulon: DVUA0100 regulon
Regulator family: Fis
Regulator locus tag: LI1151
Regulog: DVUA0100 - Desulfovibrionales
